Tin
Mus musculus, Comparative Toxicogenomics Database, MeSH D014001

Interactions in context:
- [stannous chloride results in increased abundance of Tin] inhibits the reaction [Hydrocortisone results in increased expression of TSC22D3 mRNA] (PMID 29957541)

Effects on cell and tissue processes:
- [tributyltin results in decreased chemical homeostasis] which results in increased abundance of Tin, in Bone and Bones (PMID 34619157)
- [tributyltin results in increased metal ion transport] which results in increased uptake of Tin, in Liver (PMID 31306684)
